MNXR177386: RXN-9061.c

Reaction: rotenone = (6aS,12aS)-9-hydroxy-2,3-dimethoxy-8-(3-methylbut-2-enyl)-6a,12a-dihydro-6H-[1]benzopyrano[3,4-b][1]benzopyran-12-one
Not balanced or not checked.
Compounds:
- rotenone (MNXM1140728; chebi:28201), C23H22O6, charge 0, SMILES C=C(C)[C@H]1CC2=C(C=CC3=C2O[C@@H]2COC4=C(C=C(OC)C(OC)=C4)[C@@H]2C3=O)O1
- (6aS,12aS)-9-hydroxy-2,3-dimethoxy-8-(3-methylbut-2-enyl)-6a,12a-dihydro-6H-[1]benzopyrano[3,4-b][1]benzopyran-12-one (MNXM6424; chebi:92599), C23H24O6, charge 0, SMILES COC1=C(OC)C=C2C(=C1)OC[C@H]1OC3=C(C=CC(O)=C3CC=C(C)C)C(=O)[C@@H]21

The same reaction in each source database:
- ModelSEED rxn25338 (RXN-9061.c): rot-2'-enonate = 2 H+ + Rotenone
